Text mining of the figure suggests these Drosophila melanogaster genes: Atf6, Ire1, PEK, eIF2A, Xbp1, bond
Text mining of the figure suggests these Homo sapiens genes: ATF6, EIF2A, XBP1, ATF4
Text mining of the figure suggests these Mus musculus genes: Atf6, Eif2a, Xbp1, Atf4

Caption: The three axes of the UPR in Drosophila brains activated by HTorAΔE. HTorAWT may not induce activation of the UPR in ER. However, HTorAΔE may induce activation of the three axes of the UPR signalling pathway by directly binding to HSC3 or by impairing protein trafficking and secretion from the ER that results in ER overload. The amounts of transcripts of the IRE1-dependent spliced Xbp1, AFT4, and ATF6 are consequently increased and initiate transcriptional up-regulation of ER-stress and UPR target genes, including HSC3, Xbp1, components of ERAD, ER chaperone, disulfide bond proteins, oxidative stress response proteins, and ATG8b in Drosophila brains. Consequently, the HTorAΔE flies showed an increased susceptibility to oxidative and ER stress and a prolonged UPR activation compared with the HTorAWT flies.
Paper: The pathogenic human Torsin A in Drosophila activates the unfolded protein response and increases susceptibility to oxidative stress. A-Young Kim, et al. BMC Genomics. 2015;16(1):338. PMC4415242, F8
Pathway figure: The three axes of the UPR in Drosophila brains activated by HTorAΔE
